Ighg2c (MGI:MGI:2686979)
GO-CAM causal activity model. Organism: Mus musculus.

Annotated activities:
- Ighg2c has antigen binding [PMID 11911824]
- Ighg2c has antigen binding; occurs in serum [PMID 9834074]
- Ighg2c acts causally upstream of or within immunoglobulin mediated immune response [PMID 12882831]
- Ighg2c acts causally upstream of or within humoral immune response mediated by circulating immunoglobulin [PMID 9834074]
- Ighg2c acts causally upstream of or within antibacterial humoral response (input Staphylococcus aureus) [PMID 9834074]
- Ighg2c acts causally upstream of or within antibacterial humoral response [PMID 11911824]
- Ighg2c acts causally upstream of or within defense response to bacterium [PMID 11911824]
Other statements:
- Ighg2c (located in extracellular region) [PMID 17658279]
- Ighg2c (part of immunoglobulin complex, circulating (part of serum)) [PMID 9834074]
- Ighg2c (part of immunoglobulin complex, circulating) [PMID 12882831]